Reaction: Reduced acceptor + 3-Ketolactose = lactose + Acceptor
Not balanced or not checked.
Compounds:
- Reduced acceptor (MNXM1102419; keggC:C00030)
- 3-Ketolactose (MNXM734903; keggG:G10531)
- lactose (MNXM1104432; chebi:17716), C12H22O11, charge 0, SMILES OC[C@H]1O[C@@H](O[C@H]2[C@H](O)[C@@H](O)C(O)O[C@@H]2CO)[C@H](O)[C@@H](O)[C@H]1O
- Acceptor (MNXM8975; keggC:C00028)

The same reaction in each source database:
- KEGG: Lactose + Acceptor <=> 3-Ketolactose + Reduced acceptor

Names: lactose:acceptor 3-oxidoreductase; glucoside 3-dehydrogenase (acceptor)
EC numbers: 1.1.99.13 (glucoside 3-dehydrogenase (acceptor))
Source identifiers: KEGG R06219
MetaNetX MNXR147392
